MNXR196302: 4-(methylamino)-1-(pyridin-3-yl)butan-1-one:c-type cytochrome oxidoreductase (methylamine releasing)

Reaction: 4-oxo-4-(pyridin-3-yl)butanal (MNXM10233) + 2 H(+) (MNXM1) + methylamine (MNXM255) + 2 Ferrocytochrome c (MNXM731957) = 2 Ferricytochrome c (MNXM731952) + pseudooxynicotine (MNXM97093) + H2O (WATER)
Mass and charge balanced.
EC numbers: 1.4.2.3 (pseudooxynicotine oxidase)

The same reaction in each source database:
- KEGG R10103 (4-(methylamino)-1-(pyridin-3-yl)butan-1-one:c-type cytochrome oxidoreductase (methylamine releasing)): Pseudooxynicotine + H2O + 2 Ferricytochrome c <=> 4-Oxo-1-(3-pyridyl)-1-butanone + Methylamine + 2 Ferrocytochrome c + 2 H+
